3-O-b-D-galactopyranosyl-D-arabinose (cpd24453) in ModelSEED biochemistry

formula C11H20O10, charge 0, mass 312.0; SMILES O=C[C@@H](O)[C@H](O[C@@H]1O[C@H](CO)[C@H](O)[C@H](O)[C@H]1O)[C@H](O)CO; InChIKey ZTTRCZJSZGZSTB-XGWBRSPTSA-N

Synonyms: 3-O-beta-D-galactopyranosyl-D-arabinose; 3-O-beta-D-galactopyranosyl-L-arabinose; 3-O-galactosylarabinose; arabinosylgalactose; galactosylarabinose

MetaCyc CPD-3785

Formed in:
- H2O [inside] + ATP [inside] + 3-O-b-D-galactopyranosyl-D-arabinose [outside] => ADP [inside] + Phosphate [inside] + H+ [inside] + 3-O-b-D-galactopyranosyl-D-arabinose [inside] (rxn18556, EC 3.6.3.18)
- 3-O-b-D-galactopyranosyl-D-arabinose [outside] <=> 3-O-b-D-galactopyranosyl-D-arabinose [inside] (rxn29417)
- H+ [outside] + 3-O-b-D-galactopyranosyl-D-arabinose [outside] <=> H+ [inside] + 3-O-b-D-galactopyranosyl-D-arabinose [inside] (rxn29586)
Consumed in:
- H2O + 3-O-b-D-galactopyranosyl-D-arabinose <=> beta D-Galactose + D-ARABINOSE (rxn44030)